ModelSEED biochemistry: reactions without an EC number (Primary Database) (part 13 of 108)

21104 reactions.

Hemigossypol => hemigossypolone
  RXN-9176.c, rxn25420; MetaCyc RXN-9176; not balanced as written (MI:O:1)
Myrcene + hemigossypolone <=> 3 H+ + HH2
  RXN-9177.c, rxn25421; MetaCyc RXN-9177; not balanced as written (CI:2)
Myrcene + hemigossypolone <=> 3 H+ + HH3
  RXN-9178.c, rxn25422; MetaCyc RXN-9178; not balanced as written (CI:2)
beta-Ocimene + hemigossypolone => 3 H+ + HH1
  RXN-9179.c, rxn25423; MetaCyc RXN-9179; not balanced as written (CI:2)
beta-Ocimene + hemigossypolone => 3 H+ + HH4
  RXN-9180.c, rxn25424; MetaCyc RXN-9180; not balanced as written (CI:2)
hemigossypol-6-methyl ether => hemigossypolone-6-methyl ether
  RXN-9181.c, rxn25425; MetaCyc RXN-9181; not balanced as written (MI:O:1)
Myrcene + hemigossypolone-6-methyl ether <=> 3 H+ + HB2
  RXN-9182.c, rxn25426; MetaCyc RXN-9182; not balanced as written (CI:2)
Myrcene + hemigossypolone-6-methyl ether <=> 3 H+ + HB3
  RXN-9183.c, rxn25427; MetaCyc RXN-9183; not balanced as written (CI:2)
beta-Ocimene + hemigossypolone-6-methyl ether => 3 H+ + HB1
  RXN-9184.c, rxn25428; MetaCyc RXN-9184; not balanced as written (CI:2)
beta-Ocimene + hemigossypolone-6-methyl ether => 3 H+ + HB4
  RXN-9185.c, rxn25429; MetaCyc RXN-9185; not balanced as written (CI:2)
(+)-delta-Cadinene => 2,7-dihydroxycadalene
  RXN-9186.c, rxn25430; MetaCyc RXN-9186; not balanced as written (MI:H:-6/O:2)
2,7-dihydroxycadalene <=> lacinilene C
  RXN-9187.c, rxn25431; MetaCyc RXN-9187; not balanced as written (MI:O:1)
Acetyl-CoA + Geraniol <=> CoA + Geranyl acetate
  RXN-9192.c, rxn25433; dG'0 0.1 +/- 0.6 kcal/mol (eQuilibrator); MetaCyc RXN-9192; Rhea 64624, 64625, 64626, 64627
H2O + Geranyl acetate => Acetate + H+ + Geraniol
  RXN-9194.c, rxn25434; dG'0 -7.3 +/- 0.6 kcal/mol (eQuilibrator); MetaCyc RXN-9194; also called geranyl acetate esterase
Acetyl-CoA + 1-Methylpyrrolinium => 1-methylpyrrolidine-2-acetyl-CoA
  RXN-9195.c, rxn25435; MetaCyc RXN-9195
Acetyl-CoA + 1-methylpyrrolidine-2-acetyl-CoA <=> CoA + 4-(1-methyl-2-pyrrolidinyl)-3-oxobutanoyl-CoA
  RXN-9196.c, rxn25436; dG'0 7.2 +/- 0.4 kcal/mol (eQuilibrator); MetaCyc RXN-9196
4-(1-methyl-2-pyrrolidinyl)-3-oxobutanoyl-CoA => CoA + 4-(1-methyl-2-pyrrolidinyl)-3-oxobutanoate methyl ester
  RXN-9197.c, rxn25437; MetaCyc RXN-9197; not balanced as written (MI:C:1/H:4/O:1)
4-(1-methyl-2-pyrrolidinyl)-3-oxobutanoate methyl ester => 4-(1-methyl-5-hydroxy-2-pyrrolidinyl)-3-oxobutanoate methyl ester
  RXN-9198.c, rxn25438; MetaCyc RXN-9198; not balanced as written (MI:O:1)
4-(1-methyl-5-hydroxy-2-pyrrolidinyl)-3-oxobutanoate methyl ester <=> H2O + 2-carbomethoxy-3-tropinone
  RXN-9199.c, rxn25439; MetaCyc RXN-9199
Methyl ecgonine => 2 H+ + 2-carbomethoxy-3-tropinone
  RXN-9200.c, rxn25442; dG'0 -11.6 +/- 0.6 kcal/mol (eQuilibrator); MetaCyc RXN-9200; not balanced as written (CI:-2)
H+ + 1-Methylpyrrolinium + acetonedicarboxylate => CO2 + 4-(1-methyl-2-pyrrolidinyl)-3-oxobutanoate
  RXN-9202.c, rxn25443; MetaCyc RXN-9202
4-(1-methyl-2-pyrrolidinyl)-3-oxobutanoate + Methylated-methyl-acceptors <=> 4-(1-methyl-2-pyrrolidinyl)-3-oxobutanoate methyl ester + Demethylated-methyl-acceptors
  RXN-9203.c, rxn25444; MetaCyc RXN-9203; not balanced as written (CI:1)
NADPH + (S)-Autumnaline => NADP + 3 H+ + (S)-isoandrocymbine
  RXN-9206.c, rxn25449; MetaCyc RXN-9206; not balanced as written (CI:4)
S-Adenosyl-L-methionine + (S)-isoandrocymbine <=> S-Adenosyl-homocysteine + H+ + O-Methylandrocymbine
  RXN-9207.c, rxn25450; MetaCyc RXN-9207
NADPH + O-Methylandrocymbine <=> NADP + Colcemid
  RXN-9208.c, rxn25451; MetaCyc RXN-9208; not balanced as written (MI:C:-1/H:-3|CI:1)
NADPH + Colcemid => NADP + Deacetylcolchicine
  RXN-9209.c, rxn25452; MetaCyc RXN-9209; not balanced as written (MI:C:-1/H:-3|CI:1)
Acetyl-CoA + Deacetylcolchicine <=> CoA + H+ + Colchicine
  RXN-9210.c, rxn25453; dG'0 -3.9 +/- 0.6 kcal/mol (eQuilibrator); MetaCyc RXN-9210
NADPH + 5 H+ + 2 Cinchoninone <=> NADP + Cinchonine + Cinchonidine
  RXN-9211.c, rxn25454; MetaCyc RXN-9211; not balanced as written (CI:-2)
NADPH + 5 H+ + 2 Quinidinone <=> NADP + Quinine + Quinidine
  RXN-9212.c, rxn25455; MetaCyc RXN-9212; not balanced as written (CI:-2)
2 NADP + 2 H+ + 4 e- <=> 2 NADPH
  RXN-924.c, rxn25467; MetaCyc RXN-924; not balanced as written (MI:R:-4|CI:-4)
Acetyl-CoA + Coniferol <=> CoA + Coniferyl acetate
  RXN-9244.c, rxn25470; dG'0 -1.5 +/- 0.6 kcal/mol (eQuilibrator); KEGG R10253; MetaCyc RXN-9244; Rhea 64616, 64617, 64618, 64619
Sanguinarine + NADH-P-OR-NOP <=> Dihydrosanguinarine + NAD-P-OR-NOP
  RXN-9276.c, rxn25471; MetaCyc RXN-9276
S-Adenosyl-L-methionine + anol <=> S-Adenosyl-homocysteine + H+ + Anethole
  RXN-9312.c, rxn25495; KEGG R10252; MetaCyc RXN-9312; Rhea 36247, 36248, 36249, 36250; also called S-adenosyl-L-methionine:trans-anol O-methyltransferase
Anethole => Isoeugenol
  RXN-9313.c, rxn25496; MetaCyc RXN-9313; not balanced as written (MI:O:1)
Tryptamine => Harmalol
  RXN-9316.c, rxn25498; MetaCyc RXN-9316; not balanced as written (MI:C:2/O:1)
Harmalol + Methylated-methyl-acceptors <=> H+ + Harmaline + Demethylated-methyl-acceptors
  RXN-9317.c, rxn25499; MetaCyc RXN-9317; not balanced as written (CI:1)
Harmalol => 2 H+ + harmol
  RXN-9319.c, rxn25501; MetaCyc RXN-9319; not balanced as written (CI:2)
harmol + Methylated-methyl-acceptors <=> H+ + Harmine + Demethylated-methyl-acceptors
  RXN-9320.c, rxn25502; MetaCyc RXN-9320; not balanced as written (CI:1)
H2O + Anethole => 2 H+ + pseudoisoeugenol
  RXN-9334.c, rxn25504; dG'0 -5.2 +/- 0.6 kcal/mol (eQuilibrator); MetaCyc RXN-9334; not balanced as written (CI:2)
H+ + epoxypseudoisoeugenol-2-methylbutyrate => 2-Methylbutyrate + pseudoisoeugenol
  RXN-9335.c, rxn25505; MetaCyc RXN-9335; not balanced as written (CI:2)
Cathinone + Donor-H2 <=> Cathine + Acceptor
  RXN-9340.c, rxn25506; MetaCyc RXN-9340; not balanced as written (CPDFORMERROR)
coenzyme-Q7 + Donor-H2 <=> Acceptor + ubiquinol(7)
  RXN-9345.c, rxn25511; MetaCyc RXN-9345; not balanced as written (CPDFORMERROR)
Ubiquinol-8 + Acceptor <=> Ubiquinone-8 + Donor-H2
  RXN-9346.c, rxn25512; MetaCyc RXN-9346; not balanced as written (CPDFORMERROR)
Acceptor + ubiquinol(9) <=> Ubiquinone-9 + Donor-H2
  RXN-9347.c, rxn25513; MetaCyc RXN-9347; not balanced as written (CPDFORMERROR)
Acceptor + ubiquinol(10) <=> Ubidecarenone + Donor-H2
  RXN-9348.c, rxn25514; MetaCyc RXN-9348; not balanced as written (CPDFORMERROR)
H2O + NH3 + Ubidecarenone => CO2 + 7 H+ + rhodoquinone-10
  RXN-9354.c, rxn25515; MetaCyc RXN-9354; not balanced as written (CI:6)
H2O + NH3 + Ubiquinone-9 => CO2 + 7 H+ + rhodoquinone-9
  RXN-9357.c, rxn25517; MetaCyc RXN-9357; not balanced as written (CI:6)
8-Oxogeranial => 7-deoxyloganetate
  RXN-9371.c, rxn25523; MetaCyc RXN-9371; not balanced as written (MI:H:-1/O:2|CI:-1)
6 ATP + 3 Glycine + 3 L-Threonine + 3 2,3-Dihydroxybenzoate <=> 3 H2O + 6 PPi + 6 AMP + 3 H+ + Corynebactin
  RXN-9374.c, rxn25527; MetaCyc RXN-9374; Rhea 33811, 33812, 33813, 33814
PPi + glycyl-AMP => ATP + Glycine + H+
  RXN-9376.c, rxn25528; MetaCyc RXN-9376; Rhea 33407, 33408, 33409, 33410
ATP + H+ + L-Threonine <=> PPi + L-threonyl-AMP
  RXN-9377.c, rxn25529; MetaCyc RXN-9377; Rhea 33403, 33404, 33405, 33406
S-Adenosyl-L-methionine + 31-O-demethylFK-506 <=> S-Adenosyl-homocysteine + H+ + FK506
  RXN-9383.c, rxn25531; MetaCyc RXN-9383
ATP + L-Glutamate + GLN-tRNAs <=> PPi + AMP + H+ + L-glutamyl-tRNAGln
  RXN-9386.c, rxn25533; MetaCyc RXN-9386
L-5-benzyl-hydantoin <=> D-5-benzyl-hydantoin
  RXN-9387.c, rxn25534; dG'0 0.0 +/- 0.0 kcal/mol (eQuilibrator); MetaCyc RXN-9387
(1R,2S,4R)-Neo-dihydrocarveol => 2 H+ + (+)-trans-Carveol
  RXN-9388.c, rxn25535; dG'0 -14.8 +/- 0.7 kcal/mol (eQuilibrator); MetaCyc RXN-9388; not balanced as written (CI:-2)
2,6-dichloroindophenol + (-)-trans-Carveol => Carvol + Reduced 2,6-Dichlorophenolindophenol
  (4R,6S)-trans-carveol dehydrogenase, rxn25543; MetaCyc RXN-9400
2,6-dichloroindophenol + (4S,6S)-cis-Carveol => Reduced 2,6-Dichlorophenolindophenol + (+)-(S)-Carvone
  (4S,6S)-cis-carveol dehydrogenase, rxn25544; MetaCyc RXN-9401
2,6-dichloroindophenol + (4R,6R)-cis-Carveol => Carvol + Reduced 2,6-Dichlorophenolindophenol
  (4R,6R)-cis-carveol dehydrogenase, rxn25546; MetaCyc RXN-9404
NAD + (3R,6R)-6-hydroxy-3-isopropenylheptanoate <=> NADH + H+ + (3R)-3-Isopropenyl-6-oxoheptanoate
  RXN-9405.c, rxn25547; dG'0 6.4 +/- 0.3 kcal/mol (eQuilibrator); MetaCyc RXN-9405
2,6-dichloroindophenol + Limonene-1,2-diol => (1S,4R)-1-Hydroxy-2-oxolimonene + Reduced 2,6-Dichlorophenolindophenol
  RXN-9410.c, rxn25552; MetaCyc RXN-9410
2,6-dichloroindophenol + (1R,2R,4S)-Limonene-1,2-diol => Reduced 2,6-Dichlorophenolindophenol + (1R,4S)-1-Hydroxy-2-oxolimonene
  RXN-9411.c, rxn25553; MetaCyc RXN-9411
(3R,6R)-3-isopropenyl-4-hydroxy-hexano-6-lactone => H+ + (3R)-3-Isopropenyl-6-oxoheptanoate
  RXN-9417.c, rxn25558; MetaCyc RXN-9417
Fumarate + m-Xylene <=> (3-methylbenzyl)succinate
  RXN-942.c, rxn25560; dG'0 -10.3 +/- 0.5 kcal/mol (eQuilibrator); MetaCyc RXN-942
NAD + (3S,6R)-6-hydroxy-3-isopropenyl-heptanoate <=> NADH + H+ + (3S)-3-Isopropenyl-6-oxoheptanoate
  RXN-9422.c, rxn25561; dG'0 6.4 +/- 0.3 kcal/mol (eQuilibrator); MetaCyc RXN-9422
ATP + CoA + (3S)-3-Isopropenyl-6-oxoheptanoate <=> ADP + Phosphate + (3S)-3-Isopropenyl-6-oxoheptanoyl-CoA
  RXN-9423.c, rxn25562; dG'0 0.7 +/- 0.4 kcal/mol (eQuilibrator); MetaCyc RXN-9423
Succinyl-CoA + (3-methylbenzyl)succinate <=> Succinate + (3-methylbenzyl)succinyl-CoA
  RXN-943.c, rxn25563; dG'0 -0.2 +/- 0.4 kcal/mol (eQuilibrator); MetaCyc RXN-943
H2O + afrormosin-7-O-glucoside-6''-O-malonate => H+ + Malonate + afrormosin-7-O-glucoside
  RXN-9438.c, rxn25568; dG'0 -6.1 +/- 0.6 kcal/mol (eQuilibrator); MetaCyc RXN-9438
H2O + afrormosin-7-O-glucoside <=> H+ + beta-D-Glucose + Afrormosin
  RXN-9439.c, rxn25569; MetaCyc RXN-9439
(3-methylbenzyl)succinyl-CoA + Acceptor <=> (3-methylphenyl)itaconyl-CoA + Donor-H2
  RXN-944.c, rxn25570; MetaCyc RXN-944; not balanced as written (CPDFORMERROR)
3'-amino-3'-deoxy ATP => 3'-Keto-3'-deoxy-ATP
  RXN-9445.c, rxn25574; MetaCyc RXN-9445; not balanced as written (MI:H:4/N:1/O:-1|CI:1)
H2O + 3'-amino-3'-deoxy ATP => PPi + H+ + 3'-Amino-3'-deoxy-AMP
  RXN-9446.c, rxn25575; dG'0 -9.5 +/- 1.6 kcal/mol (dGPredictor); MetaCyc RXN-9446
H2O + 3'-Amino-3'-deoxy-AMP => Phosphate + 3'-amino-3'-deoxy adenosine
  RXN-9447.c, rxn25576; dG'0 -4.4 +/- 0.3 kcal/mol (eQuilibrator); MetaCyc RXN-9447
L-Tyrosine + 3'-amino-3'-deoxy adenosine <=> H2O + N6,N6,O-tridemethylpuromycin
  RXN-9448.c, rxn25577; MetaCyc RXN-9448
Acetyl-CoA + N6,N6,O-tridemethylpuromycin <=> CoA + H+ + N-acetyl-N6,N6,O-tridemethylpuromycin
  RXN-9449.c, rxn25578; dG'0 -3.9 +/- 0.6 kcal/mol (eQuilibrator); MetaCyc RXN-9449
H2O + CoA + (3-methylphenyl)itaconyl-CoA + Acceptor <=> Succinyl-CoA + 3-methylbenzoyl-CoA + Donor-H2
  RXN-945.c, rxn25579; MetaCyc RXN-945; not balanced as written (CPDFORMERROR)
S-Adenosyl-L-methionine + N-acetyl-N6,N6,O-tridemethylpuromycin <=> S-Adenosyl-homocysteine + H+ + N-acetyl-N6,O-didemethylpuromycin
  RXN-9450.c, rxn25580; MetaCyc RXN-9450
S-Adenosyl-L-methionine + N-acetyl-N6,O-didemethylpuromycin <=> S-Adenosyl-homocysteine + H+ + N-Acetyl-O-demethylpuromycin
  RXN-9451.c, rxn25581; MetaCyc RXN-9451
H2O + N-Acetylpuromycin <=> Acetate + Puromycin
  RXN-9453.e, rxn25582; dG'0 -3.3 +/- 0.6 kcal/mol (eQuilibrator); KEGG R05677; MetaCyc RXN-9453; obsolete duplicate of rxn03947
3 O2 + Terpentetriene => 4 H+ + terpentecin
  RXN-9460.c, rxn25584; MetaCyc RXN-9460; not balanced as written (CI:4)
UDP-galactose + Xyloglucans-Xylose <=> UDP + Xyloglucans-Galactose-3
  RXN-9462.c, rxn25587; MetaCyc RXN-9462; not balanced as written (MI:C:-1/H:-3|CI:-1)
UDP-galactose + Xyloglucans-Xylose <=> UDP + Xyloglucans-Galactose-3
  RXN-9462.g, rxn25588; MetaCyc RXN-9462; not balanced as written (MI:C:-1/H:-3|CI:-1); obsolete duplicate of rxn25587
CDP-N-methyl-L-glucosamine => CDP-glucose
  RXN-9469.c, rxn25592; MetaCyc RXN-9469; not balanced as written (MI:C:1/H:4/N:1/O:-1|CI:1)
O-1,4-alpha-L-Dihydrostreptosyl-streptidine 6-phosphate + CDP-N-methyl-L-glucosamine <=> H+ + CDP + Dihydrostreptomycin 6-phosphate
  RXN-9470.c, rxn25594; dG'0 -3.5 +/- 0.7 kcal/mol (eQuilibrator); MetaCyc RXN-9470
Dihydrostreptomycin 6-phosphate => 2 H+ + Streptomycin 6-phosphate
  RXN-9471.c, rxn25595; dG'0 -6.6 +/- 0.5 kcal/mol (eQuilibrator); MetaCyc RXN-9471; not balanced as written (CI:2)
Dihydrostreptomycin 6-phosphate => 2 H+ + Streptomycin 6-phosphate
  RXN-9471.p, rxn25596; dG'0 -6.6 +/- 0.5 kcal/mol (eQuilibrator); MetaCyc RXN-9471; not balanced as written (CI:2); obsolete duplicate of rxn25595
Nicotianamine + Fe+2 <=> Fe(II)-NA
  RXN-9472.c, rxn25597; MetaCyc RXN-9472
norsolorinate anthrone => Acetyl-CoA
  RXN-9479.c, rxn25601; MetaCyc RXN-9479; not balanced as written (MI:C:-3/H:-15/N:-7/O:-11/P:-3/S:-1|CI:3)
2 H+ + hexanoyl-1,3,6,8-tetrahydroxy-anthraquinone + NADH-P-OR-NOP <=> (1'S)-averantin + NAD-P-OR-NOP
  RXN-9480.c, rxn25602; MetaCyc RXN-9480
NADPH + O2 + H+ + (1'S)-averantin => H2O + NADP + (1'S,5'R)-hydroxyaverantin
  RXN-9482.c, rxn25607; MetaCyc RXN-9482
NADPH + O2 + H+ + (1'S)-averantin => H2O + NADP + (1'S,5'R)-hydroxyaverantin
  RXN-9482.v, rxn25608; MetaCyc RXN-9482; obsolete duplicate of rxn25607
NADPH + O2 + (1'S,5'S)-averufin => H2O + NADP + hydroxyversicolorone
  RXN-9486.c, rxn25612; MetaCyc RXN-9486
NADPH + O2 + (1'S,5'S)-averufin => H2O + NADP + hydroxyversicolorone
  RXN-9486.v, rxn25613; MetaCyc RXN-9486; obsolete duplicate of rxn25612
NADPH + O2 + H+ + hydroxyversicolorone => H2O + NADP + 3-(2-(acetyloxy)ethyl)-2,3-dihydro-2,4,6,8-tetrahydroxyanthra(2,3-b)furan-5,10-dione
  RXN-9487.c, rxn25614; MetaCyc RXN-9487
H2O + 3-(2-(acetyloxy)ethyl)-2,3-dihydro-2,4,6,8-tetrahydroxyanthra(2,3-b)furan-5,10-dione <=> Acetate + versiconal
  RXN-9488.c, rxn25615; MetaCyc RXN-9488
NADPH + H+ + hydroxyversicolorone <=> NADP + versicolorone
  RXN-9489.c, rxn25616; MetaCyc RXN-9489; also called 1'-hydroxyversicolorone reductase
NADPH + H+ + versiconal <=> NADP + 9,10-anthracenedione, 1,3,6,8-tetrahydroxy-2-(3-hydroxy-1-(hydroxymethyl)propyl)-, (-)-
  RXN-9491.c, rxn25618; MetaCyc RXN-9491; also called virsiconal reductase
NADPH + O2 + H+ + versicolorone => H2O + NADP + 9,10-Anthracenedione, 2-(3-(acetyloxy)-1-(hydroxymethyl)propyl)-1,3,6,8-tetrahydroxy-, (-)-
  RXN-9492.c, rxn25619; MetaCyc RXN-9492
NADPH + Versicolorin C => NADP + 3 H+ + anthra[2,3-b]furo[3,2-d]furan-5,10-dione, 3a,12a-dihydro-4,6,8-trihydroxy-, (3aS-cis)-
  RXN-9495.c, rxn25622; MetaCyc RXN-9495; not balanced as written (CI:4)
NADPH + Versicolorin C => NADP + 3 H+ + anthra[2,3-b]furo[3,2-d]furan-5,10-dione, 3a,12a-dihydro-4,6,8-trihydroxy-, (3aS-cis)-
  RXN-9495.v, rxn25623; MetaCyc RXN-9495; not balanced as written (CI:4); obsolete duplicate of rxn25622
6-Demethylsterigmatocystin => anthra[2,3-b]furo[3,2-d]furan-5,10-dione, 3a,12a-dihydro-4,6,8-trihydroxy-, (3aS-cis)-
  RXN-9496.c, rxn25624; KEGG R10481; MetaCyc RXN-9496; not balanced as written (MI:C:-1/O:-1)
O-Methylsterigmatocystin => Aflatoxin G1
  RXN-9498.c, rxn25627; KEGG R10483; MetaCyc RXN-9498; not balanced as written (MI:C:-2/H:-2/O:1)
dihydrodemethylsterigmatocystin => Versicolorin C
  RXN-9499.c, rxn25628; KEGG R10480; MetaCyc RXN-9499; not balanced as written (MI:C:-1/O:-1)
2 NADPH + 2 O2 + 2 H+ + dihydro-O-methylsterigmatocystin => H2O + 2 NADP + CO2 + Methanol + Aflatoxin B2
  RXN-9502.c, rxn25633; MetaCyc RXN-9502
2 NADPH + 2 O2 + 2 H+ + dihydro-O-methylsterigmatocystin => H2O + 2 NADP + CO2 + Methanol + Aflatoxin B2
  RXN-9502.v, rxn25634; MetaCyc RXN-9502; obsolete duplicate of rxn25633
dihydro-O-methylsterigmatocystin => Aflatoxin G2
  RXN-9503.c, rxn25635; MetaCyc RXN-9503; not balanced as written (MI:C:-2/H:-2/O:1)
NADPH + H+ + a cis-vaccen-2-enoyl-[acp] <=> NADP + Cis-vaccenoyl-ACPs
  RXN-9558.c, rxn25663; MetaCyc RXN-9558
Formaldehyde + H+ + 4-hydroxy-5-methyl-3-2H-furanone => H2O + (2E)-ethylidene-4-hydroxy-5-methyl-3(2H)-furanone
  RXN-9559.c, rxn25664; MetaCyc RXN-9559
H+ + Acetaldehyde + 4-hydroxy-5-methyl-3-2H-furanone => H2O + (2E)-2-ethylidene-4-hydroxy-5-methyl-3(2H)-furanone
  RXN-9560.c, rxn25665; MetaCyc RXN-9560
H+ + Propanal + 4-hydroxy-5-methyl-3-2H-furanone => H2O + (2E)-4-hydroxy-5-methyl-2-propylidene-3(2H)-furanone
  RXN-9561.c, rxn25666; MetaCyc RXN-9561
H+ + Butanal + 4-hydroxy-5-methyl-3-2H-furanone => H2O + (2E)-2-butylidene-4-hydroxy-5-methyl-3(2H)-furanone
  RXN-9562.c, rxn25667; MetaCyc RXN-9562
NADPH + H+ + (2E)-ethylidene-4-hydroxy-5-methyl-3(2H)-furanone => NADP + 4-hydroxy-2,5-dimethyl-3(2H)-furanone
  RXN-9563.c, rxn25668; dG'0 -14.4 +/- 1.5 kcal/mol (dGPredictor); KEGG R10593; MetaCyc RXN-9563; Rhea 39111, 39112, 39113, 39114; also called 4-hydroxy-2,5-dimethylfuran-3(2H)-one:NADP+ oxidoreductase
NADPH + (2E)-2-ethylidene-4-hydroxy-5-methyl-3(2H)-furanone <=> NADP + 2-ethyl-4-hydroxy-2-methyl-3(2H)-furanone
  RXN-9564.c, rxn25669; MetaCyc RXN-9564; Rhea 53944, 53945, 53946, 53947
4-hydroxy-5-methyl-3-2H-furanone => beta-D-Fructose 1,6-bisphosphate
  RXN-9566.c, rxn25671; MetaCyc RXN-9566; not balanced as written (MI:C:-1/H:-5/O:-9/P:-2|CI:3)
NADPH + (2E)-4-hydroxy-5-methyl-2-propylidene-3(2H)-furanone <=> NADP + 4-hydroxy-5-methyl-2-propyl-3(2H)-furanone
  RXN-9567.c, rxn25672; MetaCyc RXN-9567
4-hydroxy-2,5-dimethyl-3(2H)-furanone <=> furaneol (enol form)
  RXN-9571.c, rxn25673; dG'0 0.0 +/- 0.0 kcal/mol (eQuilibrator); MetaCyc RXN-9571
methoxyfuraneol (keto form) <=> methoxyfuraneol (enol form)
  RXN-9575.c, rxn25675; dG'0 0.0 +/- 0.0 kcal/mol (eQuilibrator); MetaCyc RXN-9575
2 H+ + 2,5-dimethyl-4-hydroxy-3(2H)-furanone 6'O-malonyl-beta-D-glucopyranoside => beta-D-Glucose + 4-hydroxy-2,5-dimethyl-3(2H)-furanone
  RXN-9577.c, rxn25676; MetaCyc RXN-9577; not balanced as written (MI:O:-1|CI:2)
NAD + UDP-GLUCOSE <=> NADH + H+ + UDP-3-ketoglucose
  RXN-9578.c, rxn25677; dG'0 2.2 +/- 0.4 kcal/mol (eQuilibrator); MetaCyc RXN-9578
L-Glutamine + 2 H+ + UDP-3-ketoglucose <=> L-Glutamate + UDP-kanosamine
  RXN-9579.c, rxn25678; MetaCyc RXN-9579; not balanced as written (CI:-2)
ATP + AHBA + Polyketide-ACP-Proteins <=> PPi + AMP + Amino-Hydroxybenzoyl-Acps
  RXN-9593.c, rxn25686; MetaCyc RXN-9593
NADPH + 4 H+ + Malonyl-CoA + 2 D-methylmalonyl-CoA + Amino-Hydroxybenzoyl-Acps <=> NADP + 3 CoA + 3 CO2 + Rifamycin-Tetraketide-Acps
  RXN-9594.c, rxn25687; MetaCyc RXN-9594
Rifamycin-Tetraketide-Acps <=> Rifamycin-Cyc-Pentaketide-Acps
  RXN-9595.c, rxn25688; MetaCyc RXN-9595; not balanced as written (MI:C:3/O:1)
4 NADPH + 14 H+ + Malonyl-CoA + 5 D-methylmalonyl-CoA + Rifamycin-Cyc-Pentaketide-Acps <=> 2 H2O + 4 NADP + 6 CoA + 6 CO2 + Rifamycin-Undecaketide-Acps
  RXN-9602.c, rxn25696; MetaCyc RXN-9602; not balanced as written (CI:-4)
Rifamycin-Undecaketide-Acps <=> Proansamycin X + Polyketide-ACP-Proteins
  RXN-9604.c, rxn25698; MetaCyc RXN-9604
Proansamycin X => 3 H+ + 34alpha-deoxy-rifamycin W
  RXN-9605.c, rxn25699; MetaCyc RXN-9605; not balanced as written (CI:2)
34alpha-deoxy-rifamycin W => Rifamycin W
  RXN-9606.c, rxn25700; MetaCyc RXN-9606; not balanced as written (MI:O:1)
D-Glucose + UDP-GLUCOSE <=> UDP + H+ + TRHL
  RXN-9613.c, rxn25702; dG'0 -4.8 +/- 0.7 kcal/mol (eQuilibrator); MetaCyc RXN-9613
dihydrosorgoleone => 2 H+ + 2-hydroxy-5-methoxy-3-[(Z,Z)-8',11',14'-pentadecatriene]-p-benzoquinone
  RXN-9621.c, rxn25708; MetaCyc RXN-9621; not balanced as written (MI:H:-1/O:1|CI:1)
NADPH + O2 + L-Isoleucine => H2O + NADP + 2-(hydroxyamino)-3-methylpentanoate
  CYP79D3, rxn25721; KEGG R10027; MetaCyc RXN-9636; also called CYP79D4; L-isoleucine,NADPH:oxygen oxidoreductase (N-hydroxylating); isoleucine N-monooxygenase
NADPH + O2 + L-Isoleucine => H2O + NADP + 2-(hydroxyamino)-3-methylpentanoate
  CYP79D3, rxn25722; KEGG R10027; MetaCyc RXN-9636; also called CYP79D4; L-isoleucine,NADPH:oxygen oxidoreductase (N-hydroxylating); isoleucine N-monooxygenase; obsolete duplicate of rxn25721
NADPH + O2 + H+ + 2-(hydroxyamino)-3-methylpentanoate => H2O + NADP + N,N-dihydroxy-L-isoleucine
  CYP79D3, rxn25725; KEGG R10028; MetaCyc RXN-9638; also called CYP79D4; L-isoleucine,NADPH:oxygen oxidoreductase (N-hydroxylating); N-hydroxy-L-isoleucine N-monooxygenase; N-hydroxy-L-isoleucine,NADPH:oxygen oxidoreductase (N-hydroxylating)
NADPH + O2 + H+ + 2-(hydroxyamino)-3-methylpentanoate => H2O + NADP + N,N-dihydroxy-L-isoleucine
  CYP79D3, rxn25726; KEGG R10028; MetaCyc RXN-9638; also called CYP79D4; L-isoleucine,NADPH:oxygen oxidoreductase (N-hydroxylating); N-hydroxy-L-isoleucine N-monooxygenase; N-hydroxy-L-isoleucine,NADPH:oxygen oxidoreductase (N-hydroxylating); obsolete duplicate of rxn25725
H+ + N,N-dihydroxy-L-isoleucine => H2O + CO2 + (E)-2-methylbutanal oxime
  L-isoleucine,NADPH:oxygen oxidoreductase (N-hydroxylating), rxn25727; MetaCyc RXN-9639; also called N,N-dihydroxy-L-isoleucine carboxy-lyase
H+ + N,N-dihydroxy-L-isoleucine => H2O + CO2 + (E)-2-methylbutanal oxime
  L-isoleucine,NADPH:oxygen oxidoreductase (N-hydroxylating), rxn25728; MetaCyc RXN-9639; also called N,N-dihydroxy-L-isoleucine carboxy-lyase; obsolete duplicate of rxn25727
(E)-2-methylbutanal oxime <=> (Z)-2-methylbutanal oxime
  2-methylbutanal oxime cis-trans isomerase, rxn25729; dG'0 0.0 +/- 0.0 kcal/mol (eQuilibrator); MetaCyc RXN-9640
(E)-2-methylbutanal oxime <=> (Z)-2-methylbutanal oxime
  2-methylbutanal oxime cis-trans isomerase, rxn25730; dG'0 0.0 +/- 0.0 kcal/mol (eQuilibrator); MetaCyc RXN-9640; obsolete duplicate of rxn25729
H+ + cis-octadec-9-enoyl-coa + Lipids <=> CoA + Oleoyl-groups
  RXN-9670.c, rxn25761; MetaCyc RXN-9670; not balanced as written (CI:-1)
ATP + L-Phenylalanine + NRPS-PCP-Proteins <=> PPi + AMP + (3R)-3-amino-4-phenylbutan-2-one-[NRPS-pcp]
  RXN-9676.c, rxn25764; MetaCyc RXN-9676
4 ATP + Ornithine + L-Leucine + L-Proline + L-Valine + (3R)-3-amino-4-phenylbutan-2-one-[NRPS-pcp] <=> 4 PPi + 4 AMP + 4 H+ + 5-amino-2-(2-{[1-(2-amino-3-phenylpropanoyl)pyrrolidin-2-yl]formamido}-3-methylbutanamido)-N-(5-methyl-2-oxohexan-3-yl)pentanamide-[acp]
  RXN-9677.c, rxn25765; MetaCyc RXN-9677; not balanced as written (CI:-2)
2 5-amino-2-(2-{[1-(2-amino-3-phenylpropanoyl)pyrrolidin-2-yl]formamido}-3-methylbutanamido)-N-(5-methyl-2-oxohexan-3-yl)pentanamide-[acp] <=> 2 H+ + Gramicidin S + 2 NRPS-PCP-Proteins
  RXN-9678.c, rxn25766; MetaCyc RXN-9678; not balanced as written (CI:4)
Osthenol => Columbianetin
  RXN-9688.c, rxn25767; MetaCyc RXN-9688; not balanced as written (MI:O:1)
Angelicin => Sphondin
  RXN-9690.c, rxn25770; MetaCyc RXN-9690; not balanced as written (MI:C:1/H:2/O:1)
Angelicin => Pimpinellin
  RXN-9691.c, rxn25771; MetaCyc RXN-9691; not balanced as written (MI:C:2/H:4/O:2)
Sphondin => Pimpinellin
  RXN-9692.c, rxn25772; MetaCyc RXN-9692; not balanced as written (MI:C:1/H:2/O:1)
H2O + Iminodiacetate => Glycine + Glyoxalate + 2 H+
  RXN-9710.c, rxn25779; MetaCyc RXN-9710; not balanced as written (CI:2)
H2O + Iminodiacetate => Glycine + Glyoxalate + 2 H+
  RXN-9710.e, rxn25780; MetaCyc RXN-9710; not balanced as written (CI:2); obsolete duplicate of rxn25779
UDP-xylose + Isovitexin => UDP + 2 H+ + isovitexin-7-O-xyloside
  2.4.2.-, rxn25781; MetaCyc RXN-9714
Isovitexin + UDP-GLUCOSE => UDP + 2 H+ + Saponarin
  RXN-9715.c, rxn25782; MetaCyc RXN-9715
UDP-L-rhamnose + Saponarin <=> UDP + H+ + isovitexin-7-O-beta-D-glucopyrano-2''O-rhamnoside
  RXN-9716.c, rxn25784; dG'0 -2.1 +/- 0.5 kcal/mol (eQuilibrator); MetaCyc RXN-9716
Isovitexin + UDP-L-rhamnose => UDP + 3 H+ + isovitexin 2''-O-rhamnoside
  RXN-9717.c, rxn25785; MetaCyc RXN-9717
H2O + capsiconiate => H+ + Coniferol + 8-Methyl-6-nonenoic acid
  RXN-9719.c, rxn25787; dG'0 -4.1 +/- 0.6 kcal/mol (eQuilibrator); MetaCyc RXN-9719
NADH + O2 + H+ + EDS => H2O + NAD + Sulfite + Sulfoacetaldehyde
  RXN-9734.c, rxn25794; MetaCyc RXN-9734
5-Methyltetrahydrofolate + 3-mercaptopropanoic acid => Tetrahydrofolate + 3-Methylthiopropionate
  RXN-9738.c, rxn25796; MetaCyc RXN-9738
2-Oxoglutarate + L-Serine <=> L-Glutamate + Hydroxypyruvate
  RXN-974.c, rxn25799; dG'0 1.1 +/- 0.2 kcal/mol (eQuilibrator); MetaCyc RXN-974; also called R_Rxn_mod_1_p
2 H+ + Trinitrotoluene => H2O + 2-NO-4,6-dinitrotoluene
  RXN-9741.c, rxn25800; MetaCyc RXN-9741; not balanced as written (CI:-2)
2 H+ + 2-NO-4,6-dinitrotoluene <=> 2-Hydroxylamino-4,6-dinitrotoluene
  RXN-9742.c, rxn25801; MetaCyc RXN-9742; not balanced as written (CI:-2)
2-Hydroxylamino-4,6-dinitrotoluene + UDP-GLUCOSE => UDP + H+ + 2-HADNT O-glucoside
  RXN-9743.c, rxn25802; MetaCyc RXN-9743
2 H+ + 2-Hydroxylamino-4,6-dinitrotoluene => H2O + 2-Amino-4,6-dinitrotoluene
  RXN-9744.c, rxn25803; MetaCyc RXN-9744; not balanced as written (CI:-2)
2-Amino-4,6-dinitrotoluene + UDP-GLUCOSE => UDP + H+ + 2-ADNT glucoside
  RXN-9745.c, rxn25804; MetaCyc RXN-9745
2 H+ + Trinitrotoluene => H2O + 4-NO-2,6-dinitrotoluene
  RXN-9746.c, rxn25805; MetaCyc RXN-9746; not balanced as written (CI:-2)
2 H+ + 4-NO-2,6-dinitrotoluene <=> 4-Hydroxylamino-2,6-dinitrotoluene
  RXN-9747.c, rxn25806; MetaCyc RXN-9747; not balanced as written (CI:-2)
4-Hydroxylamino-2,6-dinitrotoluene + UDP-GLUCOSE => UDP + H+ + 4-HADNT O-glucoside
  RXN-9748.c, rxn25807; MetaCyc RXN-9748
4-Hydroxylamino-2,6-dinitrotoluene + UDP-GLUCOSE => UDP + H+ + 4-HADNT C-glucoside
  RXN-9749.c, rxn25808; dG'0 -14.6 +/- 0.5 kcal/mol (eQuilibrator); MetaCyc RXN-9749
2 H+ + 4-Hydroxylamino-2,6-dinitrotoluene => H2O + 4-Amino-2,6-dinitrotoluene
  RXN-9750.c, rxn25809; MetaCyc RXN-9750; not balanced as written (CI:-2)
4-Amino-2,6-dinitrotoluene + UDP-GLUCOSE => UDP + H+ + 4-ADNT glucoside
  RXN-9751.c, rxn25810; MetaCyc RXN-9751
2-Hydroxylamino-4,6-dinitrotoluene + UDP-GLUCOSE => UDP + H+ + 2-HADNT C-glucoside
  RXN-9752.c, rxn25812; dG'0 -14.6 +/- 0.5 kcal/mol (eQuilibrator); MetaCyc RXN-9752
4-methylthio 2-oxobutyrate + Donor-H2 <=> Acceptor + 2-hydroxy-4-methylthiobutanoate
  RXN-9753.c, rxn25813; MetaCyc RXN-9753; not balanced as written (CPDFORMERROR)
2-hydroxy-4-methylthiobutanoate + Methylated-methyl-acceptors <=> 4-dimethylsulfonio-2-hydroxybutyrate + Demethylated-methyl-acceptors
  RXN-9754.c, rxn25814; MetaCyc RXN-9754; not balanced as written (CI:1)
H2O + 4-dimethylsulfonio-2-hydroxybutyrate => CO2 + 4 H+ + DMSP
  RXN-9755.c, rxn25816; MetaCyc RXN-9755; not balanced as written (CI:4)
H+ + S-Methyl-L-methionine => CO2 + DMSP-amine
  RXN-9756.c, rxn25817; MetaCyc RXN-9756
H2O + O2 + DMSP-amine => NH3 + H2O2 + 3-dimethylsulfoniopropionaldehyde
  RXN-9757.c, rxn25818; MetaCyc RXN-9757
H+ + S-Methyl-L-methionine + 2-Oxo-carboxylates <=> CO2 + Amino-Acids-20 + 3-dimethylsulfoniopropionaldehyde
  RXN-9759.c, rxn25821; MetaCyc RXN-9759
2 H2O + DMSP-CoA => CoA + 2 H+ + Methyl sulfide + Hydracrylic acid
  RXN-9761.c, rxn25823; MetaCyc RXN-9761
O2 + FMNH2 + Dimethyl sulfone => FMN + Formaldehyde + 3 H+ + methanesulfonate
  RXN-9769.c, rxn25828; MetaCyc RXN-9769; not balanced as written (CI:2)
H2O + Iminoaspartate => NH3 + Oxaloacetate
  RXN-9771.c, rxn25829; MetaCyc RXN-9771; Rhea 62116, 62117, 62118, 62119
H+ + Adenylated-ThiS-Proteins + ThiI-S-sulfanylcysteine <=> AMP + Sulfur-Carrier-Proteins-ThiI + Thiocarboxyadenylated-ThiS-Proteins
  RXN-9788.c, rxn25838; MetaCyc RXN-9788; not balanced as written (CI:-2)
ThiF-Proteins + ThiS-ThiI-disulfides <=> Sulfur-Carrier-Proteins-ThiI + ThiS-ThiF-disulfides
  RXN-9790.c, rxn25840; MetaCyc RXN-9790; not balanced as written (CPDFORMERROR)
NAD + (24R)-hydroxy,(25R)-trihydroxycholestanoyl-CoA <=> NADH + H+ + 3alpha,7alpha,12alpha-Trihydroxy-5beta-24-oxocholestanoyl-CoA
  RXN-9799.c, rxn25844; dG'0 6.4 +/- 0.3 kcal/mol (eQuilibrator); MetaCyc RXN-9799
NAD + (24R)-hydroxy,(25R)-trihydroxycholestanoyl-CoA <=> NADH + H+ + 3alpha,7alpha,12alpha-Trihydroxy-5beta-24-oxocholestanoyl-CoA
  RXN-9799.x, rxn25845; dG'0 6.4 +/- 0.3 kcal/mol (eQuilibrator); MetaCyc RXN-9799; obsolete duplicate of rxn25844
S-Adenosyl-L-methionine + 3',4',5,6-Tetrahydroxy-3,7-dimethoxyflavone <=> S-Adenosyl-homocysteine + H+ + Chrysosplenol C
  RXN-9815.c, rxn25854; MetaCyc RXN-9815; also called 3,7-dimethylquercetagetin 3'-methyltransferase
S-Adenosyl-L-methionine + Chrysosplenol C <=> S-Adenosyl-homocysteine + H+ + Chrysosplenetin
  RXN-9817.c, rxn25855; MetaCyc RXN-9817; also called 3,7,3'-trimethylquercetagetin 6-methyltransferase
cis-indole-2,3-dihydrodiol => H2O + Indoxyl
  RXN-9818.c, rxn25856; MetaCyc RXN-9818
2 NADH + O2 + indol => 2 NAD + cis-indole-2,3-dihydrodiol
  RXN-9819.c, rxn25857; MetaCyc RXN-9819; not balanced as written (CI:2)
O2 + 2 Indoxyl => 2 H2O + cystoceva
  RXN-9820.c, rxn25859; MetaCyc RXN-9820
Cerberigenin + UDP-GLUCOSE <=> UDP + H+ + 3-O-beta-D-glucoside digitoxigenin
  RXN-9821.c, rxn25860; dG'0 -2.1 +/- 0.5 kcal/mol (eQuilibrator); MetaCyc RXN-9821
Cerberigenin + UDP-fucose <=> UDP + H+ + digiproside
  RXN-9822.c, rxn25862; dG'0 -2.1 +/- 0.5 kcal/mol (eQuilibrator); MetaCyc RXN-9822
digiproside + UDP-GLUCOSE <=> UDP + H+ + glucodigifucoside
  RXN-9823.c, rxn25863; dG'0 -2.1 +/- 0.5 kcal/mol (eQuilibrator); MetaCyc RXN-9823
Cerberigenin + UDP-fucose <=> UDP + H+ + digitoxigenin 3-O-beta-D-quinovoside
  RXN-9824.c, rxn25865; dG'0 -2.1 +/- 0.5 kcal/mol (eQuilibrator); MetaCyc RXN-9824
H2O + digiproside <=> Cerberigenin + D-Fucoses
  RXN-9826.c, rxn25867; dG'0 -1.0 +/- 0.5 kcal/mol (eQuilibrator); MetaCyc RXN-9826
Provitamin D3 + UV <=> Previtamin D(3)
  RXN-9827.c, rxn25868; MetaCyc RXN-9827; not balanced as written (CPDFORMERROR)
Previtamin D(3) + deltaH <=> Vitamin D3
  RXN-9828.c, rxn25869; MetaCyc RXN-9828; not balanced as written (CPDFORMERROR)
2 H2O + ATP + CO2 + 4'-Hydroxyacetophenone <=> 2 Phosphate + AMP + 3 H+ + 4-hydroxybenzoyl-acetate
  RXN-9833.c, rxn25872; MetaCyc RXN-9833
ATP + CoA + 4-hydroxybenzoyl-acetate <=> PPi + AMP + 4-hydroxybenzoyl-acetyl-CoA
  RXN-9834.c, rxn25873; dG'0 -3.4 +/- 0.4 kcal/mol (eQuilibrator); MetaCyc RXN-9834
CoA + 4-hydroxybenzoyl-acetyl-CoA <=> Acetyl-CoA + 4-Hydroxybenzoyl-CoA
  RXN-9835.c, rxn25874; dG'0 -5.5 +/- 0.5 kcal/mol (eQuilibrator); MetaCyc RXN-11246, RXN-9835
GDP-guluronate => H+ + GDP-D-mannuronate
  RXN-9838.c, rxn25877; MetaCyc RXN-9838
GDP-D-mannuronate + GDP-guluronate <=> ALGINATE
  RXN-9839.c, rxn25878; MetaCyc RXN-9839; not balanced as written (MI:C:-2/H:-6/N:-10/O:-3/P:-4/R:2)
(25S)-3alpha,7alpha-Dihydroxy-5beta-cholestanoyl-CoA + Acceptor <=> (24E)-3alpha,7alpha-dihydroxy-5beta-cholest-24-enoyl-CoA + Donor-H2
  RXN-9846.c, rxn25883; MetaCyc RXN-9846; not balanced as written (CPDFORMERROR)
(25S)-3alpha,7alpha-Dihydroxy-5beta-cholestanoyl-CoA + Acceptor <=> (24E)-3alpha,7alpha-dihydroxy-5beta-cholest-24-enoyl-CoA + Donor-H2
  RXN-9846.x, rxn25884; MetaCyc RXN-9846; not balanced as written (CPDFORMERROR); obsolete duplicate of rxn25883
NAD + (24R,25R)-3alpha,7alpha,24-trihydroxy-5beta-cholestanoyl CoA <=> NADH + H+ + 3alpha,7alpha-dihydroxy-24-oxo-5beta-cholestanoyl CoA
  RXN-9848.c, rxn25887; dG'0 6.4 +/- 0.3 kcal/mol (eQuilibrator); MetaCyc RXN-9848
NAD + (24R,25R)-3alpha,7alpha,24-trihydroxy-5beta-cholestanoyl CoA <=> NADH + H+ + 3alpha,7alpha-dihydroxy-24-oxo-5beta-cholestanoyl CoA
  RXN-9848.x, rxn25888; dG'0 6.4 +/- 0.3 kcal/mol (eQuilibrator); MetaCyc RXN-9848; obsolete duplicate of rxn25887
NADH + O2 + H+ + 1,3-Dichlorobenzene => NAD + 1,3-dichlorobenzene dihydrodiol
  RXN-9853.c, rxn25893; MetaCyc RXN-9853
NADH + H+ + 3,5-Dichlorocatechol => NAD + 1,3-dichlorobenzene dihydrodiol
  RXN-9854.c, rxn25894; MetaCyc RXN-9854
H+ + 2-Chloro-cis,cis-muconate => (+)-2-chloromuconolactone
  RXN-9861.c, rxn25895; MetaCyc RXN-9861
H+ + 2-Chloro-cis,cis-muconate <=> (+)-5-chloromuconolactone
  RXN-9867.c, rxn25898; MetaCyc RXN-9867
2-Chloro-5-oxo-2,5-dihydrofuran-2-acetate <=> CO2 + Cl- + Protoanemonin
  RXN-9869.c, rxn25899; MetaCyc RXN-9869
NADH + O2 + H+ + 1,2,4,5-tetrachlorobenzene => NAD + 1,2,4,5-tetrachlorobenzene dihydrodiol
  RXN-9875.c, rxn25904; MetaCyc RXN-9875
1,2,4,5-tetrachlorobenzene dihydrodiol <=> H+ + Cl- + 3,4,6-Trichlorocatechol
  RXN-9876.c, rxn25905; MetaCyc RXN-9876
NAD + 1,2-dichlorobenzene dihydrodiol <=> NADH + H+ + 3,4-dichlorocatechol
  RXN-9879.c, rxn25907; MetaCyc RXN-9879
NADH + O2 + H+ + 1,2,3-Trichlorobenzene => NAD + 1,2,3-trichlorobenzene dihydrodiol
  RXN-9881.c, rxn25908; MetaCyc RXN-9881
NAD + 1,2,3-trichlorobenzene dihydrodiol <=> NADH + H+ + 3,4,5-trichlorocatechol
  RXN-9882.c, rxn25909; MetaCyc RXN-9882
O2 + 3,4-dichlorocatechol => 2 H+ + 2,3-dichloro-cis,cis-muconate
  RXN-9884.c, rxn25910; MetaCyc RXN-9884
NADH + 5-chloromaleylacetate <=> NAD + Cl- + Maleylacetate
  RXN-9885.c, rxn25911; MetaCyc RXN-9885
2,3-dichloro-cis,cis-muconate <=> Cl- + 5-chloro-4-carboxymethylene-but-2-en-4-olide
  RXN-9886.c, rxn25912; MetaCyc RXN-9886
H2O + 5-chloro-4-carboxymethylene-but-2-en-4-olide => H+ + 5-chloromaleylacetate
  RXN-9887.c, rxn25913; MetaCyc RXN-9887
NADH + 2,5-Dichloro-4-oxohex-2-enedioate <=> NAD + Cl- + 5-chloromaleylacetate
  RXN-9891.c, rxn25914; MetaCyc RXN-9891
(+)-5-chloromuconolactone <=> H+ + Cl- + trans-4-Carboxymethylenebut-2-en-4-olide
  RXN-9894.c, rxn25915; MetaCyc RXN-9894
O2 + 3-chloro-5-methylcatechol => 2 H+ + 2-chloro-4-methyl-cis,cis-muconate
  RXN-9897.c, rxn25916; MetaCyc RXN-9897
H+ + 2-chloro-4-methyl-cis,cis-muconate => 2-chloro-4-methyl-cis-dienelactone
  RXN-9898.c, rxn25917; MetaCyc RXN-9898
H+ + 2-chloro-4-methyl-cis,cis-muconate <=> 5-chloro-3-methyl-cis-dienelactone
  RXN-9899.c, rxn25918; MetaCyc RXN-9899
O2 + 5-Chloro-3-methylcatechol => 2 H+ + 4-chloro-2-methyl-cis,cis-muconate
  RXN-9902.c, rxn25921; MetaCyc RXN-9902
4-chloro-2-methyl-cis,cis-muconate <=> Cl- + 2-methyl-cis-dienelactone
  RXN-9903.c, rxn25922; MetaCyc RXN-9903
4-chloro-2-methyl-cis,cis-muconate <=> Cl- + 2-methyl-trans-dienelactone
  RXN-9904.c, rxn25923; MetaCyc RXN-9904
H+ + 4-chloro-2-methyl-cis,cis-muconate => 3-chloro-5-methyl-muconolactone
  RXN-9905.c, rxn25924; MetaCyc RXN-9905
NADH + O2 + H+ + 1-chloro-3-methylbenzene => NAD + 5-chloro-3-methyl benzene dihydrodiol
  RXN-9906.c, rxn25925; MetaCyc RXN-9906